Relations between molecules in a Homo sapiens pathway from PANTHER (part 3 of 3).
The pairs below are inferred automatically from reactions and complexes. Any citations are for those, not for the pair itself.

Found in complexes with one another: CCL21, CCR8.
Found in complexes with one another: CCL21, CCR9.
Found in complexes with one another: CCL21, CCRL2.
Found in complexes with one another: CCL21, CX3CR1.
Found in complexes with one another: CCL21, CXCR1.
Found in complexes with one another: CCL21, CXCR2.
Found in complexes with one another: CCL21, CXCR3.
Found in complexes with one another: CCL21, CXCR4.
Found in complexes with one another: CCL21, CXCR5.
Found in complexes with one another: CCL21, CXCR6.
Found in complexes with one another: CCL21, FPR1.
Found in complexes with one another: CCL21, FPR3.
Found in complexes with one another: CCL21, LTB4R2.
Found in complexes with one another: CCL21, XCR1.
Found in complexes with one another: CCL22, CCR1.
Found in complexes with one another: CCL22, CCR10.
Found in complexes with one another: CCL22, CCR2.
Found in complexes with one another: CCL22, CCR3.
Found in complexes with one another: CCL22, CCR4.
Found in complexes with one another: CCL22, CCR6.
Found in complexes with one another: CCL22, CCR7.
Found in complexes with one another: CCL22, CCR8.
Found in complexes with one another: CCL22, CCR9.
Found in complexes with one another: CCL22, CCRL2.
Found in complexes with one another: CCL22, CX3CR1.
Found in complexes with one another: CCL22, CXCR1.
Found in complexes with one another: CCL22, CXCR2.
Found in complexes with one another: CCL22, CXCR3.
Found in complexes with one another: CCL22, CXCR4.
Found in complexes with one another: CCL22, CXCR5.
Found in complexes with one another: CCL22, CXCR6.
Found in complexes with one another: CCL22, FPR1.
Found in complexes with one another: CCL22, FPR3.
Found in complexes with one another: CCL22, LTB4R2.
Found in complexes with one another: CCL22, XCR1.
Found in complexes with one another: CCL26, CCR1.
Found in complexes with one another: CCL26, CCR10.
Found in complexes with one another: CCL26, CCR2.
Found in complexes with one another: CCL26, CCR3.
Found in complexes with one another: CCL26, CCR4.
Found in complexes with one another: CCL26, CCR5.
Found in complexes with one another: CCL26, CCR7.
Found in complexes with one another: CCL26, CCR8.
Found in complexes with one another: CCL26, CCR9.
Found in complexes with one another: CCL26, CCRL2.
Found in complexes with one another: CCL26, CX3CR1.
Found in complexes with one another: CCL26, CXCR1.
Found in complexes with one another: CCL26, CXCR2.
Found in complexes with one another: CCL26, CXCR3.
Found in complexes with one another: CCL26, CXCR4.
Found in complexes with one another: CCL26, CXCR5.
Found in complexes with one another: CCL26, CXCR6.
Found in complexes with one another: CCL26, FPR1.
Found in complexes with one another: CCL26, FPR3.
Found in complexes with one another: CCL26, LTB4R2.
Found in complexes with one another: CCL26, XCR1.
Found in complexes with one another: CCL27, CCR1.
Found in complexes with one another: CCL27, CCR10.
Found in complexes with one another: CCL27, CCR2.
Found in complexes with one another: CCL27, CCR3.
Found in complexes with one another: CCL27, CCR4.
Found in complexes with one another: CCL27, CCR5.
Found in complexes with one another: CCL27, CCR6.
Found in complexes with one another: CCL27, CCR8.
Found in complexes with one another: CCL27, CCR9.
Found in complexes with one another: CCL27, CCRL2.
Found in complexes with one another: CCL27, CX3CR1.
Found in complexes with one another: CCL27, CXCR1.
Found in complexes with one another: CCL27, CXCR2.
Found in complexes with one another: CCL27, CXCR3.
Found in complexes with one another: CCL27, CXCR4.
Found in complexes with one another: CCL27, CXCR5.
Found in complexes with one another: CCL27, CXCR6.
Found in complexes with one another: CCL27, FPR1.
Found in complexes with one another: CCL27, FPR3.
Found in complexes with one another: CCL27, LTB4R2.
Found in complexes with one another: CCL27, XCR1.
Found in complexes with one another: CCL3, CCR1.
Found in complexes with one another: CCL3, CCR10.
Found in complexes with one another: CCL3, CCR2.
Found in complexes with one another: CCL3, CCR3.
Found in complexes with one another: CCL3, CCR4.
Found in complexes with one another: CCL3, CCR5.
Found in complexes with one another: CCL3, CCR6.
Found in complexes with one another: CCL3, CCR7.
Found in complexes with one another: CCL3, CCR9.
Found in complexes with one another: CCL3, CCRL2.
Found in complexes with one another: CCL3, CX3CR1.
Found in complexes with one another: CCL3, CXCR1.
Found in complexes with one another: CCL3, CXCR2.
Found in complexes with one another: CCL3, CXCR3.
Found in complexes with one another: CCL3, CXCR4.
Found in complexes with one another: CCL3, CXCR5.
Found in complexes with one another: CCL3, CXCR6.
Found in complexes with one another: CCL3, FPR1.
Found in complexes with one another: CCL3, FPR3.
Found in complexes with one another: CCL3, LTB4R2.
Found in complexes with one another: CCL3, XCR1.
Found in complexes with one another: CCL3L1, CCR1.
Found in complexes with one another: CCL3L1, CCR10.
Found in complexes with one another: CCL3L1, CCR2.
Found in complexes with one another: CCL3L1, CCR3.
Found in complexes with one another: CCL3L1, CCR4.
Found in complexes with one another: CCL3L1, CCR5.
Found in complexes with one another: CCL3L1, CCR6.
Found in complexes with one another: CCL3L1, CCR7.
Found in complexes with one another: CCL3L1, CCR8.
Found in complexes with one another: CCL3L1, CCRL2.
Found in complexes with one another: CCL3L1, CX3CR1.
Found in complexes with one another: CCL3L1, CXCR1.
Found in complexes with one another: CCL3L1, CXCR2.
Found in complexes with one another: CCL3L1, CXCR3.
Found in complexes with one another: CCL3L1, CXCR4.
Found in complexes with one another: CCL3L1, CXCR5.
Found in complexes with one another: CCL3L1, CXCR6.
Found in complexes with one another: CCL3L1, FPR1.
Found in complexes with one another: CCL3L1, FPR3.
Found in complexes with one another: CCL3L1, LTB4R2.
Found in complexes with one another: CCL3L1, XCR1.
Found in complexes with one another: CCL3L3, CCR1.
Found in complexes with one another: CCL3L3, CCR10.
Found in complexes with one another: CCL3L3, CCR2.
Found in complexes with one another: CCL3L3, CCR3.
Found in complexes with one another: CCL3L3, CCR4.
Found in complexes with one another: CCL3L3, CCR5.
Found in complexes with one another: CCL3L3, CCR6.
Found in complexes with one another: CCL3L3, CCR7.
Found in complexes with one another: CCL3L3, CCR8.
Found in complexes with one another: CCL3L3, CCR9.
Found in complexes with one another: CCL3L3, CX3CR1.
Found in complexes with one another: CCL3L3, CXCR1.
Found in complexes with one another: CCL3L3, CXCR2.
Found in complexes with one another: CCL3L3, CXCR3.
Found in complexes with one another: CCL3L3, CXCR4.
Found in complexes with one another: CCL3L3, CXCR5.
Found in complexes with one another: CCL3L3, CXCR6.
Found in complexes with one another: CCL3L3, FPR1.
Found in complexes with one another: CCL3L3, FPR3.
Found in complexes with one another: CCL3L3, LTB4R2.
Found in complexes with one another: CCL3L3, XCR1.
Found in complexes with one another: CCL4, CCR1.
Found in complexes with one another: CCL4, CCR10.
Found in complexes with one another: CCL4, CCR2.
Found in complexes with one another: CCL4, CCR3.
Found in complexes with one another: CCL4, CCR4.
Found in complexes with one another: CCL4, CCR5.
Found in complexes with one another: CCL4, CCR6.
Found in complexes with one another: CCL4, CCR7.
Found in complexes with one another: CCL4, CCR8.
Found in complexes with one another: CCL4, CCR9.
Found in complexes with one another: CCL4, CCRL2.
Found in complexes with one another: CCL4, CXCR1.
Found in complexes with one another: CCL4, CXCR2.
Found in complexes with one another: CCL4, CXCR3.
Found in complexes with one another: CCL4, CXCR4.
Found in complexes with one another: CCL4, CXCR5.
Found in complexes with one another: CCL4, CXCR6.
Found in complexes with one another: CCL4, FPR1.
Found in complexes with one another: CCL4, FPR3.
Found in complexes with one another: CCL4, LTB4R2.
Found in complexes with one another: CCL4, XCR1.
Found in complexes with one another: CCL4L1, CCR1.
Found in complexes with one another: CCL4L1, CCR10.
Found in complexes with one another: CCL4L1, CCR2.
Found in complexes with one another: CCL4L1, CCR3.
Found in complexes with one another: CCL4L1, CCR4.
Found in complexes with one another: CCL4L1, CCR5.
Found in complexes with one another: CCL4L1, CCR6.
Found in complexes with one another: CCL4L1, CCR7.
Found in complexes with one another: CCL4L1, CCR8.
Found in complexes with one another: CCL4L1, CCR9.
Found in complexes with one another: CCL4L1, CCRL2.
Found in complexes with one another: CCL4L1, CX3CR1.
Found in complexes with one another: CCL4L1, CXCR2.
Found in complexes with one another: CCL4L1, CXCR3.
Found in complexes with one another: CCL4L1, CXCR4.
Found in complexes with one another: CCL4L1, CXCR5.
Found in complexes with one another: CCL4L1, CXCR6.
Found in complexes with one another: CCL4L1, FPR1.
Found in complexes with one another: CCL4L1, FPR3.
Found in complexes with one another: CCL4L1, LTB4R2.
Found in complexes with one another: CCL4L1, XCR1.
Found in complexes with one another: CCL4L2, CCR1.
Found in complexes with one another: CCL4L2, CCR10.
Found in complexes with one another: CCL4L2, CCR2.
Found in complexes with one another: CCL4L2, CCR3.
Found in complexes with one another: CCL4L2, CCR4.
Found in complexes with one another: CCL4L2, CCR5.
Found in complexes with one another: CCL4L2, CCR6.
Found in complexes with one another: CCL4L2, CCR7.
Found in complexes with one another: CCL4L2, CCR8.
Found in complexes with one another: CCL4L2, CCR9.
Found in complexes with one another: CCL4L2, CCRL2.
Found in complexes with one another: CCL4L2, CX3CR1.
Found in complexes with one another: CCL4L2, CXCR1.
Found in complexes with one another: CCL4L2, CXCR3.
Found in complexes with one another: CCL4L2, CXCR4.
Found in complexes with one another: CCL4L2, CXCR5.
Found in complexes with one another: CCL4L2, CXCR6.
Found in complexes with one another: CCL4L2, FPR1.
Found in complexes with one another: CCL4L2, FPR3.
Found in complexes with one another: CCL4L2, LTB4R2.
Found in complexes with one another: CCL4L2, XCR1.
Found in complexes with one another: CCL5, CCR1.
Found in complexes with one another: CCL5, CCR10.
Found in complexes with one another: CCL5, CCR2.
Found in complexes with one another: CCL5, CCR3.
Found in complexes with one another: CCL5, CCR4.
Found in complexes with one another: CCL5, CCR5.
Found in complexes with one another: CCL5, CCR6.
Found in complexes with one another: CCL5, CCR7.
Found in complexes with one another: CCL5, CCR8.
Found in complexes with one another: CCL5, CCR9.
Found in complexes with one another: CCL5, CCRL2.
Found in complexes with one another: CCL5, CX3CR1.
Found in complexes with one another: CCL5, CXCR1.
Found in complexes with one another: CCL5, CXCR2.
Found in complexes with one another: CCL5, CXCR4.
Found in complexes with one another: CCL5, CXCR5.
Found in complexes with one another: CCL5, CXCR6.
Found in complexes with one another: CCL5, FPR1.
Found in complexes with one another: CCL5, FPR3.
Found in complexes with one another: CCL5, LTB4R2.
Found in complexes with one another: CCL5, XCR1.
Found in complexes with one another: CCL7, CCR1.
Found in complexes with one another: CCL7, CCR10.
Found in complexes with one another: CCL7, CCR2.
Found in complexes with one another: CCL7, CCR3.
Found in complexes with one another: CCL7, CCR4.
Found in complexes with one another: CCL7, CCR5.
Found in complexes with one another: CCL7, CCR6.
Found in complexes with one another: CCL7, CCR7.
Found in complexes with one another: CCL7, CCR8.
Found in complexes with one another: CCL7, CCR9.
Found in complexes with one another: CCL7, CCRL2.
Found in complexes with one another: CCL7, CX3CR1.
Found in complexes with one another: CCL7, CXCR1.
Found in complexes with one another: CCL7, CXCR2.
Found in complexes with one another: CCL7, CXCR3.
Found in complexes with one another: CCL7, CXCR5.
Found in complexes with one another: CCL7, CXCR6.
Found in complexes with one another: CCL7, FPR1.
Found in complexes with one another: CCL7, FPR3.
Found in complexes with one another: CCL7, LTB4R2.
Found in complexes with one another: CCL7, XCR1.
Found in complexes with one another: CCL8, CCR1.
Found in complexes with one another: CCL8, CCR10.
Found in complexes with one another: CCL8, CCR2.
Found in complexes with one another: CCL8, CCR3.
Found in complexes with one another: CCL8, CCR4.
Found in complexes with one another: CCL8, CCR5.
Found in complexes with one another: CCL8, CCR6.
Found in complexes with one another: CCL8, CCR7.
Found in complexes with one another: CCL8, CCR8.
Found in complexes with one another: CCL8, CCR9.
Found in complexes with one another: CCL8, CCRL2.
Found in complexes with one another: CCL8, CX3CR1.
Found in complexes with one another: CCL8, CXCR1.
Found in complexes with one another: CCL8, CXCR2.
Found in complexes with one another: CCL8, CXCR3.
Found in complexes with one another: CCL8, CXCR4.
Found in complexes with one another: CCL8, CXCR6.
Found in complexes with one another: CCL8, FPR1.
Found in complexes with one another: CCL8, FPR3.
Found in complexes with one another: CCL8, LTB4R2.
Found in complexes with one another: CCL8, XCR1.
Found in complexes with one another: CCR1, CX3CL1.
Found in complexes with one another: CCR1, CXCL10.
Found in complexes with one another: CCR1, CXCL8.
Found in complexes with one another: CCR1, PF4.
Found in complexes with one another: CCR1, PF4V1.
Found in complexes with one another: CCR10, CX3CL1.
Found in complexes with one another: CCR10, CXCL10.
Found in complexes with one another: CCR10, CXCL8.
Found in complexes with one another: CCR10, PF4.
Found in complexes with one another: CCR10, PF4V1.
Found in complexes with one another: CCR2, CX3CL1.
Found in complexes with one another: CCR2, CXCL10.
Found in complexes with one another: CCR2, CXCL8.
Found in complexes with one another: CCR2, PF4.
Found in complexes with one another: CCR2, PF4V1.
Found in complexes with one another: CCR3, CX3CL1.
Found in complexes with one another: CCR3, CXCL10.
Found in complexes with one another: CCR3, CXCL8.
Found in complexes with one another: CCR3, PF4.
Found in complexes with one another: CCR3, PF4V1.
Found in complexes with one another: CCR4, CX3CL1.
Found in complexes with one another: CCR4, CXCL10.
Found in complexes with one another: CCR4, CXCL8.
Found in complexes with one another: CCR4, PF4.
Found in complexes with one another: CCR4, PF4V1.
Found in complexes with one another: CCR5, CX3CL1.
Found in complexes with one another: CCR5, CXCL10.
Found in complexes with one another: CCR5, CXCL8.
Found in complexes with one another: CCR5, PF4.
Found in complexes with one another: CCR5, PF4V1.
Found in complexes with one another: CCR6, CX3CL1.
Found in complexes with one another: CCR6, CXCL10.
Found in complexes with one another: CCR6, CXCL8.
Found in complexes with one another: CCR6, PF4.
Found in complexes with one another: CCR6, PF4V1.
Found in complexes with one another: CCR7, CX3CL1.
Found in complexes with one another: CCR7, CXCL10.
Found in complexes with one another: CCR7, CXCL8.
Found in complexes with one another: CCR7, PF4.
Found in complexes with one another: CCR7, PF4V1.
Found in complexes with one another: CCR8, CX3CL1.
Found in complexes with one another: CCR8, CXCL10.
Found in complexes with one another: CCR8, CXCL8.
Found in complexes with one another: CCR8, PF4.
Found in complexes with one another: CCR8, PF4V1.
Found in complexes with one another: CCR9, CX3CL1.
Found in complexes with one another: CCR9, CXCL10.
Found in complexes with one another: CCR9, CXCL8.
Found in complexes with one another: CCR9, PF4.
Found in complexes with one another: CCR9, PF4V1.
Found in complexes with one another: CCRL2, CX3CL1.
Found in complexes with one another: CCRL2, CXCL10.
Found in complexes with one another: CCRL2, CXCL8.
Found in complexes with one another: CCRL2, PF4.
Found in complexes with one another: CCRL2, PF4V1.
Found in complexes with one another: CX3CL1, CX3CR1.
Found in complexes with one another: CX3CL1, CXCR1.
Found in complexes with one another: CX3CL1, CXCR2.
Found in complexes with one another: CX3CL1, CXCR3.
Found in complexes with one another: CX3CL1, CXCR4.
Found in complexes with one another: CX3CL1, CXCR5.
Found in complexes with one another: CX3CL1, FPR1.
Found in complexes with one another: CX3CL1, FPR3.
Found in complexes with one another: CX3CL1, LTB4R2.
Found in complexes with one another: CX3CL1, XCR1.
Found in complexes with one another: CX3CR1, CXCL10.
Found in complexes with one another: CX3CR1, CXCL8.
Found in complexes with one another: CX3CR1, PF4.
Found in complexes with one another: CX3CR1, PF4V1.
Found in complexes with one another: CXCL10, CXCR1.
Found in complexes with one another: CXCL10, CXCR2.
Found in complexes with one another: CXCL10, CXCR3.
Found in complexes with one another: CXCL10, CXCR4.
Found in complexes with one another: CXCL10, CXCR5.
Found in complexes with one another: CXCL10, CXCR6.
Found in complexes with one another: CXCL10, FPR3.
Found in complexes with one another: CXCL10, LTB4R2.
Found in complexes with one another: CXCL10, XCR1.
Found in complexes with one another: CXCL8, CXCR1 [PMID 14734786, 15561601].
Found in complexes with one another: CXCL8, CXCR2 [PMID 14734786, 15561601].
Found in complexes with one another: CXCL8, CXCR3.
Found in complexes with one another: CXCL8, CXCR4.
Found in complexes with one another: CXCL8, CXCR5.
Found in complexes with one another: CXCL8, CXCR6.
Found in complexes with one another: CXCL8, FPR1.
Found in complexes with one another: CXCL8, LTB4R2.
Found in complexes with one another: CXCL8, XCR1.
Found in complexes with one another: CXCR1, PF4.
Found in complexes with one another: CXCR1, PF4V1.
Found in complexes with one another: CXCR2, PF4.
Found in complexes with one another: CXCR2, PF4V1.
Found in complexes with one another: CXCR3, PF4.
Found in complexes with one another: CXCR3, PF4V1.
Found in complexes with one another: CXCR4, PF4.
Found in complexes with one another: CXCR4, PF4V1.
Found in complexes with one another: CXCR5, PF4.
Found in complexes with one another: CXCR5, PF4V1.
Found in complexes with one another: CXCR6, PF4.
Found in complexes with one another: CXCR6, PF4V1.
Found in complexes with one another: FPR1, PF4.
Found in complexes with one another: FPR1, PF4V1.
Found in complexes with one another: FPR3, PF4.
Found in complexes with one another: FPR3, PF4V1.
Found in complexes with one another: LTB4R2, PF4V1.
Found in complexes with one another: PF4, XCR1.
Found in complexes with one another: COL12A1, ITGAL.
Found in complexes with one another: COL14A1, ITGAL.
Found in complexes with one another: COL20A1, ITGAL.
Found in complexes with one another: COL6A1, ITGAL.
Found in complexes with one another: COL6A2, ITGAL.
Found in complexes with one another: COL6A3, ITGAL.
Found in complexes with one another: ITGAL, VWF.
Found in complexes with one another: COL12A1, ITGB1.
Found in complexes with one another: COL14A1, ITGB1.
Found in complexes with one another: COL20A1, ITGB1.
Found in complexes with one another: COL6A1, ITGB1.
Found in complexes with one another: COL6A2, ITGB1.
Found in complexes with one another: COL6A3, ITGB1 [PMID 8387021].
Found in complexes with one another: ITGB1, VWF.
Found in complexes with one another: COL12A1, ITGB7.
Found in complexes with one another: COL14A1, ITGB7.
Found in complexes with one another: COL20A1, ITGB7.
Found in complexes with one another: COL6A1, ITGB7.
Found in complexes with one another: COL6A2, ITGB7.
Found in complexes with one another: COL6A3, ITGB7.
Found in complexes with one another: ITGB7, VWF.
Found in complexes with one another: IFNAR1, IFNG, JAK2, STAT3 [PMID 10857556, 12039028, 12040185, 15541651, 15561601, 15752978 and 2 more].
Found in complexes with one another: IFNAR1, IL2, JAK2, STAT3.
Found in complexes with one another: GRAP, SHC1, SOS1 [PMID 11377828, 16621671].


Pathway: Inflammation mediated by chemokine and cytokine signaling pathway